EC 6.2.2.1: thioglycine synthase

Reaction catalysed:
- glycyl-[methyl-coenzyme M reductase] + hydrogen sulfide + ATP = thioglycyl-[methyl-coenzyme M reductase] + ADP + phosphate
Comments:
- Requires Mg(2+).
- The enzyme is found in anaerobic methanogenic and methanotrophic archaea, where it modifies a glycine residue in EC 2.8.4.1.
- Upon binding to its substrate, an external source of sulfide attacks the target amide bond generating a tetrahedral intermediate.
- The amide oxyanion attacks the gamma-phosphate of ATP, releasing ADP and forming a phosphorylated thiolate intermediate that collapses to form thioglycine and phosphate.
- In most organisms activity requires a second protein (TfuA) , which may allosterically activate this enzyme or assist in the delivery of sulfide to the substrate.
Class: Ligases (EC 6.-.-.-) > Forming carbon-sulfur bonds (EC 6.2.-.-) > Amide--thiol ligases (EC 6.2.2.-)
Rhea reactions: glycyl-[methyl-coenzyme M reductase] + hydrogen sulfide + ATP = thioglycyl-[methyl-coenzyme M reductase] + ADP + phosphate (RHEA:64160)
